Automatic matches of the figure's words to Homo sapiens gene names (unchecked): HHLA2, EGFR, MMP9, MMP2, CDH2, CD163, CDK2, CDK6, CDK4

Caption: Mechanism diagram. HHLA2 deficiency inhibited the proliferation, migration, invasion, and induced G0/G1 arrest of A549 and H1299 cells by inactivating EGFR/MAPK/ERK signaling pathway. In addition, knockdown of HHLA2 in A549 and H1299 cells inhibited M2 polarization of THP‐1 macrophages via decreasing the secretion of IL‐10
Paper: HHLA2 deficiency inhibits non‐small cell lung cancer progression and THP‐1 macrophage M2 polarization. Wenjie Sun, et al. Cancer Med. 2021 Aug;10(15):5256-5269. PMC8335813, F6
Pathway figure: HHLA2 deficiency inhibits non‐small cell lung cancer progression and THP‐1 macrophage M2 polarization
